In vivo transomic analyses of glucose-responsive metabolism in skeletal muscle reveal core differences between the healthy and obese states
In vivo transomic analyses of glucose-responsive metabolism in skeletal muscle reveal core differences between the healthy and obese states. Toshiya Kokaji, et al. Sci Rep. 2022;12:13719. PMC9374747, F4

Identification of glucose-responsive phosphorylation of insulin signaling molecules. Time courses of the amount and phosphorylation of the indicated insulin signaling molecules in the skeletal muscle of WT mice (blue lines) and ob/ob mice (red lines) following oral glucose administration. Phosphorylated proteins are indicated by the prefix “p.” The time course graphs are presented in the context of the insulin signaling pathway from the KEGG database,. Edges reflect direct or indirect regulatory events. Not all molecules in this pathway are shown. The nodes without time course graph (insulin receptor [IR], insulin receptor substrate 1/2 [IRS1/2], phosphatidyl-inositol 3,4,5-trisphosphate [PIP3], and mammalian target of rapamycin [mTOR]) were not quantified here. The colors of the boxes around each graph indicate the change in amount or phosphorylation specific to WT (blue), specific to ob/ob (red), common to both (green), opposite between WT and ob/ob mice (pink). Proteins that did not exhibit a change in phosphorylation are outlined in gray. Proteins that showed an absolute log2 fold change ≥ 0.585 (20.585 = 1.5) and a q value ≤ 0.1 at any time point (20, 60, 120, 240 min) were defined as glucose-responsive. Glucose-responsive molecules in the TF and Enzyme layers are enclosed in dashed boxes. See Data File for the unabbreviated names of the insulin signaling molecules. Data are shown as the mean and SEM of five mice per genotype (see Fig. for Western blot). *q value < 0.1 and absolute log2 fold change > 0.585.

Automatic matches of the figure's words to Homo sapiens gene names (unchecked): TF, IRS1, PGP
